PPDPF (Homo sapiens): relations recorded in Comparative Toxicogenomics Database
Pathway Commons computed the links between genes from records about chemicals. Many just mean that two genes share a chemical or a treatment in the cited papers.

PPDPF has its state changed by AQP7 [PMID 11972053, 32406909]; AQP9 [PMID 11972053, 19341753, 32406909]; AS3MT [PMID 28537708, 32406909]; CTSL [PMID 23968587, 32406909]; GSTO1 [PMID 16930657, 32406909]; PNP [PMID 12928150, 19248796, 32406909]; SLCO1B1 [PMID 16479312, 32406909].
PPDPF is affected by (-)-epigallocatechin 3-gallate [PMID 22079256]; 17beta-estradiol [PMID 21185374]; 4,4'-sulfonyldiphenol [PMID 31601247]; N-Nitrosopyrrolidine [PMID 32234424]; N-methyl-4-phenylpyridinium [PMID 24810058]; Vitamin E [PMID 19244175]; aflatoxin B1 [PMID 27153756]; aristolochic acid A [PMID 33212167]; arsenite(3-) [PMID 32406909]; atrazine [PMID 22378314]; benzo[a]pyrene [PMID 20106945, 27901495]; benzo[a]pyrene diol epoxide I [PMID 19150397]; bisphenol A [PMID 30903817]; cadmium atom [PMID 35301059]; curcumin [PMID 17198877]; cyclosporin A [PMID 25562108]; doxorubicin [PMID 29803840]; hydrogen peroxide [PMID 20044591]; menadione [PMID 20044591]; paracetamol [PMID 25458485, 29067470]; perfluorononanoic acid [PMID 32588087]; potassium chromate [PMID 22079256]; tris(2-butoxyethyl) phosphate [PMID 29024780]; valproic acid [PMID 23179753, 25979313, 27188386, 29154799].
PPDPF is in a complex with G3BP1.